DUMP biosynthesis in Yersinia pestis (strain Pestoides F)

Class: Pyrimidine metabolism

Sub-pathway: dUMP from dCTP (dUTP route)
Step 1 of 2: dCTP deaminase, gene dcd (YPDSF_1451), UniProt A4TKM6, EC 3.5.4.13
  dCTP + H2O + H(+) = dUTP + NH4(+) [RHEA:22680]
  Evidence for the pathway: by sequence model
